Organism: Enterobacteriales
Source: RegPrecise 3
Regulator type: RNA regulatory element
Genomes: Salmonella typhimurium LT2 (2 genes); Yersinia pestis KIM (1 genes); Erwinia carotovora subsp. atroseptica SCRI1043 (2 genes); Photorhabdus luminescens subsp. laumondii TTO1 (2 genes); Klebsiella pneumoniae subsp. pneumoniae MGH 78578 (2 genes); Citrobacter koseri ATCC BAA-895 (2 genes); Serratia proteamaculans 568 (2 genes); Enterobacter sp. 638 (2 genes); Edwardsiella tarda EIB202 (2 genes); Escherichia coli str. K-12 substr. MG1655 (2 genes); Proteus mirabilis HI4320 (1 genes); Erwinia amylovora ATCC 49946 (1 genes)

Regulated gene orthologs, most conserved first:
- ykoY (Membrane protein TerC, possibly involved in tellurium resistance): 10 of 12 genomes (STM3224, ECA0652, plu3992, KPN_03516, CKO_04491, Spro_4318, Ent638_3543, ETAE_0441, b3088, EAM_0499)
- COG1971 (Putative membrane protein, COG1971): 10 of 12 genomes (STM1834, y2555, ECA2389, plu2701, KPN_02337, CKO_01156, Spro_2817, Ent638_2390, b1821, PMI1608)
- COG2119 (Predicted membrane protein, COG2119): 1 of 12 genomes (ETAE_0016)

Regulog: yybP-ykoY - Enterobacteriales
Regulator family: RF00080
